SEC31A mutation
KEGG variant 22872v1, Homo sapiens
Type: Loss of function
Gene: SEC31A  protein transport protein Sec31A isoform 1

Variations
* mutations; OmimVar: 610257

Networks
* Lysosome biogenesis (nt06550)

Diseases
* Halperin-Birk syndrome (H03035)

References
* Halperin D et al. SEC31A mutation affects ER homeostasis, causing a neurological syndrome. J Med Genet 56:139-148 (2019) PMID:30464055
